MNXR193056: reaction in the MetaNetX namespace

Reaction: H(+) (MNXM1) + NADPH (MNXM738702) + vanillin (MNXM754) = 4-hydroxy-3-methoxy-benzenemethanol (MNXM4130) + NADP(+) (MNXM5)
Mass and charge balanced.
Compounds:
- H(+) (MNXM1; mnx:PROTON), H, charge 1, SMILES [H+]
- NADPH (MNXM738702; chebi:57783), C21H26N7O17P3, charge -4, SMILES NC(=O)C1=CN([C@@H]2O[C@H](COP(=O)([O-])OP(=O)([O-])OC[C@H]3O[C@@H](N4C=NC5=C4N=CN=C5N)[C@H](OP(=O)([O-])[O-])[C@@H]3O)[C@@H](O)[C@H]2O)C=CC1
- vanillin (MNXM754; chebi:18346), C8H8O3, charge 0, SMILES COC1=CC(C=O)=CC=C1O
- 4-hydroxy-3-methoxy-benzenemethanol (MNXM4130; chebi:18353), C8H10O3, charge 0, SMILES COC1=CC(CO)=CC=C1O
- NADP(+) (MNXM5; chebi:58349), C21H25N7O17P3, charge -3, SMILES NC(=O)C1=CC=C[N+]([C@@H]2O[C@H](COP(=O)([O-])OP(=O)([O-])OC[C@H]3O[C@@H](N4C=NC5=C4N=CN=C5N)[C@H](OP(=O)([O-])[O-])[C@@H]3O)[C@@H](O)[C@H]2O)=C1
EC numbers: 1.2.1

The same reaction in each source database:
- MetaCyc RXN-21347: vanillyl alcohol + NADP+ <= vanillin + NADPH + H+
- Rhea 76611: vanillin + NADPH + H(+) = 4-hydroxy-3-methoxy-benzenemethanol + NADP(+)
